L-histidine degradation into L-glutamate in Shewanella sp. (strain ANA-3)

Class: Amino-acid degradation

Sub-pathway: N-formimidoyl-L-glutamate from L-histidine
Step 2 of 3: Urocanate hydratase, gene hutU (Shewana3_0100), UniProt A0KRC6, EC 4.2.1.49
  4-imidazolone-5-propanoate = trans-urocanate + H2O [RHEA:13101]
  Cofactors: NAD(+)
  Location: Cytoplasm
  Evidence for the pathway: by sequence model
Step 3 of 3: Imidazolonepropionase, gene hutI (Shewana3_0098), UniProt A0KRC4, EC 3.5.2.7
  4-imidazolone-5-propanoate + H2O = N-formimidoyl-L-glutamate [RHEA:23660]
  Cofactors: Zn(2+), Fe(3+)
  Location: Cytoplasm
  Function: Catalyzes the hydrolytic cleavage of the carbon-nitrogen bond in imidazolone-5-propanoate to yield N-formimidoyl-L-glutamate. It is the third step in the universal histidine degradation pathway.
  Evidence for the pathway: by sequence model
